Organotin Compounds
Mus musculus, Comparative Toxicogenomics Database, MeSH D009947

Organotin Compounds results in decreased expression of protein:
- Akt1s1, Ar, Pik3r1 (PMID 32525019)

Organotin Compounds results in increased expression of protein:
- Foxo3 (PMID 32525019)

Effects on cell and tissue processes:
- Organotin Compounds results in increased negative regulation of organ growth, in Urogenital System (PMID 32525019)
